Type: microRNA
Organism: Homo sapiens

Targets:
[this microRNA] destabilizes SIN3A by post transcriptional regulation. PMID 25481483

Regulator: MiR-210
Identifier: URS000075D16F_9606